Reaction: propanoate + H(+) + methanol = Methyl propionate + H2O
Mass and charge balanced.
Compounds:
- propanoate (MNXM1094052; chebi:17272), C3H5O2, charge -1, SMILES CCC(=O)[O-]
- H(+) (MNXM1; mnx:PROTON), H, charge 1, SMILES [H+]
- methanol (MNXM729799; chebi:17790), CH4O, charge 0, SMILES [H]OC([H])([H])[H]
- Methyl propionate (MNXM99837; chebi:89873), C4H8O2, charge 0, SMILES CCC(=O)OC
- H2O (WATER; mnx:WATER), H2O, charge 0, SMILES [H]O[H]

The same reaction in each source database:
- SABIO-RK: H2O + Methyl propanoate = Methanol + Propanoate

Names: arylesterase
EC numbers: 3.1.1.2 (arylesterase)
Source identifiers: SABIO-RK 15961
MetaNetX MNXR195317
